cell division protein ZipA (zipA, PA1528)

Organism: Pseudomonas aeruginosa PAO1
Location: Outer Membrane Vesicle
General function: barrier septum assembly

Gene Ontology:
Process: barrier septum assembly